Organism: Bos taurus
Type: enzyme
EC: 3.4.13.18, 3.4.-.-
General function: Amino acid transport and metabolism
Specific function: Hydrolyzes a variety of dipeptides including L-carnosine but has a strong preference for Cys-Gly. Catalyzes the production of N-lactoyl-amino acids from lactate and amino acids by reverse proteolysis.

Reactions
Anserine + Water => Beta-Alanine + 3-Methylhistidine
Carnosine + Water => Beta-Alanine + L-Histidine
Anserine + Water => Beta-Alanine + 1-Methylhistidine

Associated metabolites
Zinc; Manganese

Pathways
beta-Alanine Metabolism (SMP0087180); Histidine Metabolism (SMP0087219)

Protein: Cytosolic non-specific dipeptidase (gene CNDP2, UniProt Q3ZC84, BMDBP00650)